Candidate Homo sapiens genes, from OCR of the figure and alias matching: TNFSF14, GNB1, GNGT1, CCR7, CXCR5

Caption: Model for the function of PhLP1, GNB1 and GNG1. GNB1, GNG1 and PhLP1 integrate signals received from the light response pathway and the heterotrimeric G-protein pathway, which predominantly transmits nutrient signals. The different transcript levels of genes between light and darkness in one strain (described as light responsiveness) of numerous genes, including 99 glycoside hydrolase (GH) encoding genes, is dampened by GNB1, GNG1 and PhLP1. Hence, GNB1, GNG1 and PhLP1 are assumed to transfer a positive light signal to the (presumably indirectly regulated) respective target genes, keeping their transcript levels elevated to the same extent as in darkness. A clear negative effect of ENV1 on phlp1 was observed, but this effect is not due to the regulation of ENV1 by BLR1 and BLR2, as they do not significantly alter the transcription of gnb1, gng1 or phlp1. Phenotypic effects of the deletion strains lacking phlp1, gnb1 and gng1 include conidiation and cellulase production, while sexual development was only influenced by GNB1 and PhLP1. The targets of GNB1, GNG1 and PhLP1 (i.e. genes differentially regulated in the deletion strains compared to the wild type) are predominantly found upon cultivation in light (13 genes upregulated, 628 genes downregulated) in contrast to a considerably smaller number in darkness (42 genes upregulated, 7 genes downregulated).
Paper: The phosducin-like protein PhLP1 impacts regulation of glycoside hydrolases and light response in Trichoderma reesei. Doris Tisch, et al. BMC Genomics. 2011;12:613-613. PMC3267782, Figure 11
Pathway figure: Model for the function of PhLP1, GNB1 and GNG1
